EC 3.6.1.73: inosine/xanthosine triphosphatase (BRENDA)
KEGG pathways: Purine metabolism

Protein:
- yjjX (P39411); Escherichia coli, Escherichia coli K12 [Zheng 2005]

Natural substrates and products:
- inosine 5'-triphosphate + H2O -> inosine 5'-diphosphate + phosphate (the enzyme preferentially hydrolyses inosine triphosphate and xanthosine triphosphate, which are formed by oxidative deamination damage. By hydrolysing these damaged nucleotides, the enzyme prevents their incorporation into RNA); Escherichia coli, Escherichia coli K12 [Zheng 2005]
- xanthosine 5'-triphosphate + H2O -> xanthosine 5'-diphosphate + phosphate (the enzyme preferentially hydrolyses inosine triphosphate and xanthosine triphosphate, which are formed by oxidative deamination damage. By hydrolysing these damaged nucleotides, the enzyme prevents their incorporation into RNA); Escherichia coli, Escherichia coli K12 [Zheng 2005]

Substrates and products:
- the enzyme is not active on dATP and dGTP, and exhibits no phosphatase activity toward pyrimidines (CTP, TTP, UTP, dCTP, and dTTP); Escherichia coli, Escherichia coli K12 [Zheng 2005]
- 2'-deoxyinosine 5'-triphosphate + H2O -> 2'-deoxyinosine 5'-diphosphate + phosphate; Escherichia coli [Zheng 2005]
- guanosine 5'-triphosphate + H2O -> guanosine 5'-diphosphate + phosphate; Escherichia coli [Zheng 2005]
- inosine 5'-triphosphate + H2O -> inosine 5'-diphosphate + phosphate; Escherichia coli, Escherichia coli K12 [Zheng 2005]
- xanthosine 5'-triphosphate + H2O -> xanthosine 5'-diphosphate + phosphate; Escherichia coli, Escherichia coli K12 [Zheng 2005]

Metals and ions:
- Mg2+ (the enzyme binds 1 divalent cation per subunit. Activity is maximal in the presence of Mg2+. Activity with Mn2+ is 80% compared to activity with Mg2+. Km: 0.91 mM); Escherichia coli [Zheng 2005]
- Mn2+ (the enzyme binds 1 divalent cation per subunit. Activity is maximal in the presence of Mg2+. Activity with Mn2+ is 80% compared to activity with Mg2+. KM: 1.39 mM); Escherichia coli [Zheng 2005]

Inhibitors (-):
- ATP (competitive); Escherichia coli [Zheng 2005]
- GTP (competitive); Escherichia coli [Zheng 2005]
- TTP (competitive); Escherichia coli [Zheng 2005]

KM:
- 0.5 mM for inosine 5'-triphosphate (25°C, pH 6.75); Escherichia coli [Zheng 2005]
- 1.17 mM for xanthosine 5'-triphosphate (25°C, pH 6.75); Escherichia coli [Zheng 2005]
- 1.24 mM for 2'-deoxyinosine 5'-triphosphate (25°C, pH 6.75); Escherichia coli [Zheng 2005]
- 4.51 mM for guanosine 5'-triphosphate (25°C, pH 6.75); Escherichia coli [Zheng 2005]

kcat:
- 22.3 s-1 for 2'-deoxyinosine 5'-triphosphate (25°C, pH 6.75); Escherichia coli [Zheng 2005]
- 2625 s-1 for xanthosine 5'-triphosphate (25°C, pH 6.75); Escherichia coli [Zheng 2005]
- 573.3 s-1 for inosine 5'-triphosphate (25°C, pH 6.75); Escherichia coli [Zheng 2005]
- 616.5 s-1 for guanosine 5'-triphosphate (25°C, pH 6.75); Escherichia coli [Zheng 2005]

kcat/KM:
- 1147 mM-1 s-1 for inosine 5'-triphosphate (25°C, pH 6.75); Escherichia coli [Zheng 2005]
- 136.4 mM-1 s-1 for guanosine 5'-triphosphate (25°C, pH 6.75); Escherichia coli [Zheng 2005]
- 18 mM-1 s-1 for 2'-deoxyinosine 5'-triphosphate (25°C, pH 6.75); Escherichia coli [Zheng 2005]
- 2243 mM-1 s-1 for xanthosine 5'-triphosphate (25°C, pH 6.75); Escherichia coli [Zheng 2005]

Function:
- physiological function (the enzyme preferentially hydrolyses inosine triphosphate and xanthosine triphosphate, which are formed by oxidative deamination damage. By hydrolysing these damaged nucleotides, the enzyme prevents their incorporation into RNA); Escherichia coli [Zheng 2005]

pH optimum:
- 6.75; Escherichia coli [Zheng 2005]

Crystal structure:
- vapor diffusion by hanging drop, crystal structure at 2.25 A resolution; Escherichia coli [Zheng 2005]

Names used:
- ITPase/XTPase; Escherichia coli [Zheng 2005]
- yjjX; Escherichia coli [Zheng 2005]

References:
[Zheng 2005] Zheng, J.; Singh, V.K.; Jia, Z. Identification of an ITPase/XTPase in Escherichia coli by structural and biochemical analysis (2005), Structure, 13, 1511-1520 .